Delphinidin 3-O-beta-D-sambubioside (cpd31137) in ModelSEED biochemistry

formula C26H28O16, charge 0, mass 597.1456; SMILES [O-]c1cc(O)cc2[o+]c(-c3cc(O)c(O)c(O)c3)c(O[C@@H]3O[C@H](CO)[C@@H](O)[C@H](O)[C@H]3O[C@@H]3OC[C@@H](O)[C@H](O)[C@H]3O)cc12; InChIKey TWYYVOVDSNRIJM-AFAGGVQESA-N

KEGG C20491

Formed in:
- UDP-xylose + Mirtillin <=> UDP + H+ + Delphinidin 3-O-beta-D-sambubioside (rxn40132)
Consumed in:
- UDP-glucose + Delphinidin 3-O-beta-D-sambubioside => UDP + H+ + Delphinidin 5-O-beta-D-glucoside 3-O-beta-D-sambubioside (rxn40135)